Reaction: UDP-D-galactose + D-Fructose <-> UDP + 1-alpha-D-Galactopyranosyl-2-beta-D-fructofuranoside (SABIO-RK)

Solanum tuberosum: sucrose synthase (EC 2.4.1.13).
  UDP-D-galactose + D-Fructose => 1-alpha-D-Galactopyranosyl-2-beta-D-fructofuranoside + UDP; rate law Michaelis-Menten; recombinant; pH 8, 30 °C; concentration(D-Fructose) 0.01 M, Km(UDP-D-galactose) 0.00011 M, kcat 0.001 s^-1, kcat/Km(UDP-D-galactose) 10 M^-1 s^-1, Vmax 3.333e-07 katal g^-1